Causal activity model. Organism: Xenopus laevis.

1. activity of gas2l2.L [PMID 30665704]
   is causally upstream of or within step 2 (maintenance of ciliary planar beating movement pattern) [PMID 30665704]

2. maintenance of ciliary planar beating movement pattern
   occurs in: cilium (part of multiciliated epidermal cell) [PMID 30665704]

Gene products: gas2l2.L

Model: gas2l2.L in Xenopus effects orientation and beating in mutli-ciliated epidermal cells